Source: MetaCyc pathway diagram

Processes:
1. UDP-β-L-rhamnose + delphinidin-3-O-β-D-glucoside => UDP + delphinidin 3-O-rutinoside
   catalysed by: anthocyanidin 3-O- glucoside 6"-O-rhamnosyltransferase (needs or is activated by Mn2+, Co2+, Mg2+) (inhibited by p-chloromercuribenzoate, N-ethylmaleimide)
2. 1-O-4-hydroxybenzoyl-β-D-glucose + delphinidin 3-O-rutinoside => delphinidin 3-O-rutinoside-7-O-glucoside + H+ + 4-hydroxybenzoate
   catalysed by: anthocyanidin 3-O-glucoside 7-O-glucosyltransferase (acyl-glucose dependent)
3. delphinidin 3-O-rutinoside-7-O-glucoside + 1-O-4-hydroxybenzoyl-β-D-glucose => delphinidin 3-O-rutinoside-7-O-(6-O-(p-hydroxybenzoyl)-glucoside) + D-glucopyranose
   catalysed by: anthocyanin 7-O-glucoside acyltransferase (acyl-glucose dependent) [vacuole]
4. delphinidin 3-O-rutinoside-7-O-(6-O-(p-hydroxybenzoyl)-glucoside) + 1-O-4-hydroxybenzoyl-β-D-glucose => H+ + delphinidin 3-O-rutinoside-7-O-(6-O-(4-O-(glucosyl)-oxybenzoyl)-glucoside) + 4-hydroxybenzoate
   catalysed by: anthocyanin 7-O-(6-O-(p-hydroxybenzoyl)-glucoside) glucosyltransferase (acyl-glucose dependent) [vacuole]
5. 1-O-4-hydroxybenzoyl-β-D-glucose + delphinidin 3-O-rutinoside-7-O-(6-O-(4-O-(glucosyl)-oxybenzoyl)-glucoside) => D-glucopyranose + violdelphin
   catalysed by: anthocyanin 7-O-glucoside acyltransferase (acyl-glucose dependent) [vacuole]

Pathway name: violdelphin biosynthesis

Identifier: PWY-7458
